Tetrahydrofolate interconversion in Streptococcus pyogenes serotype M4 (strain MGAS10750)

Class: One-carbon metabolism

Member: Formate--tetrahydrofolate ligase 1, gene fhs1 (MGAS10750_Spy1076), UniProt Q1J6F7, EC 6.3.4.3
  (6S)-5,6,7,8-tetrahydrofolate + formate + ATP = (6R)-10-formyltetrahydrofolate + ADP + phosphate [RHEA:20221]
  Evidence for the pathway: by sequence model
Member: Formate--tetrahydrofolate ligase 2, gene fhs2 (MGAS10750_Spy1866), UniProt Q1J4C0, EC 6.3.4.3
  (6S)-5,6,7,8-tetrahydrofolate + formate + ATP = (6R)-10-formyltetrahydrofolate + ADP + phosphate [RHEA:20221]
  Evidence for the pathway: by sequence model
Member: Bifunctional protein FolD, gene folD (MGAS10750_Spy1341), UniProt Q1J5U5, EC 1.5.1.5, 3.5.4.9
  (6R)-5,10-methylene-5,6,7,8-tetrahydrofolate + NADP(+) = (6R)-5,10-methenyltetrahydrofolate + NADPH [RHEA:22812]
  (6R)-5,10-methenyltetrahydrofolate + H2O = (6R)-10-formyltetrahydrofolate + H(+) [RHEA:23700]
  Function: Catalyzes the oxidation of 5,10-methylenetetrahydrofolate to 5,10-methenyltetrahydrofolate and then the hydrolysis of 5,10-methenyltetrahydrofolate to 10-formyltetrahydrofolate.
  Evidence for the pathway: by sequence model
Member: Serine hydroxymethyltransferase, gene glyA (MGAS10750_Spy1016), UniProt Q1J6L7, EC 2.1.2.1
  (6R)-5,10-methylene-5,6,7,8-tetrahydrofolate + glycine + H2O = (6S)-5,6,7,8-tetrahydrofolate + L-serine [RHEA:15481]
  Cofactors: pyridoxal 5'-phosphate
  Location: Cytoplasm
  Function: Catalyzes the reversible interconversion of serine and glycine with tetrahydrofolate (THF) serving as the one-carbon carrier. This reaction serves as the major source of one-carbon groups required for the biosynthesis of purines, thymidylate, methionine, and other important biomolecules. Also exhibits THF-independent aldolase activity toward beta-hydroxyamino acids, producing glycine and aldehydes, via a retro-aldol mechanism.
  Evidence for the pathway: by sequence model
